MNXR198527: reaction in the MetaNetX namespace

Reaction: Vitamin B12r (MNXM1104738) = Cbl (MNXM1104756)
Not balanced or not checked.
Compounds:
- Vitamin B12r (MNXM1104738; seedM:cpd00423), C62H87CoN13O14P, charge -1, SMILES CC1=C(C)C=C2C(=C1)N1C=[N+]2[C@H]2O[C@H](CO)[C@@H](OP(=O)([O-])O[C@H](C)CNC(=O)CC[C@@]3(C)C4=C(C)C5=[N+]6C(=CC7=C(CCC(N)=O)[C@](C)(CC(N)=O)C8=C(C)C9=[N+]%10[C@@](C)([C@@H]([C@@H]3CC(N)=O)N4[Co-3]16%10N78)[C@@](C)(CC(N)=O)[C@@H]9CCC(N)=O)C(C)(C)[C@@H]5CCC(N)=O)[C@H]2O
- Cbl (MNXM1104756; seedM:cpd00635), C62H87CoN13O14P, charge -2, SMILES CC1=C(C)C=C2C(=C1)N1C=[N+]2[C@H]2O[C@H](CO)[C@@H](OP(=O)([O-])O[C@H](C)CNC(=O)CC[C@@]3(C)C4=C(C)C5=[N+]6C(=CC7=C(CCC(N)=O)[C@](C)(CC(N)=O)C8=C(C)C9=[N+]%10[C@@](C)([C@@H]([C@@H]3CC(N)=O)N4[Co-4]16%10N78)[C@@](C)(CC(N)=O)[C@@H]9CCC(N)=O)C(C)(C)[C@@H]5CCC(N)=O)[C@H]2O

The same reaction in each source database:
- KEGG R00099: Cob(I)alamin <=> Cob(II)alamin
